Relations of Homo sapiens MCM8-AS1 in Comparative Toxicogenomics Database, through Pathway Commons

MCM8-AS1 is affected by acrylamide [PMID 32763439].